# adenosine-tetraphosphate phosphohydrolase
KEGG reaction R00128

Equation:
Adenosine tetraphosphate + H2O <=> ATP + Orthophosphate

Compounds:
* H2O (C00001, H2O)
* ATP (C00002, C10H16N5O13P3)
* Orthophosphate (C00009, H3PO4)
* Adenosine tetraphosphate (C03483, C10H17N5O16P4)

Substrate-product pairs:
* ATP / Adenosine tetraphosphate (RC00002)

Pathways:
* Purine metabolism (map00230)
* Metabolic pathways (map01100)

Enzymes:
* adenosine-tetraphosphatase (EC 3.6.1.14)

Cross-references:
* RHEA: 24503
